Diethylnitrosamine (part 14 of 18)
Rattus norvegicus, Comparative Toxicogenomics Database, MeSH D004052

- Acetylcysteine inhibits the reaction [[indole-3-carbinol co-treated with Diethylnitrosamine] results in increased expression of RTP1 mRNA] (PMID 22129741)
- [indole-3-carbinol co-treated with Diethylnitrosamine co-treated with Acetylcysteine] results in decreased expression of RTP1 mRNA (PMID 22129741)
- [indole-3-carbinol co-treated with Diethylnitrosamine] results in increased expression of RTP1 mRNA (PMID 22129741)
- [Diethylnitrosamine co-treated with Thioacetamide] results in decreased expression of RTP3 mRNA (PMID 28943392)
- [indole-3-carbinol co-treated with Diethylnitrosamine] results in increased expression of RUNX2 mRNA (PMID 22129741)
- [Diethylnitrosamine co-treated with beta-Naphthoflavone] results in increased expression of RUNX3 mRNA (PMID 18164116)
- [Diethylnitrosamine co-treated with Thioacetamide] results in decreased expression of RUP2 mRNA (PMID 28943392)
- [Diethylnitrosamine co-treated with Clofibric Acid] affects the expression of RWDD2B mRNA (PMID 17602206)
- [Diethylnitrosamine co-treated with beta-Naphthoflavone] results in decreased expression of RXRG mRNA (PMID 18164116)
- [Diethylnitrosamine co-treated with Clofibric Acid] affects the expression of S100A10 mRNA (PMID 17602206)
- [Diethylnitrosamine co-treated with Thioacetamide] results in increased expression of S100A10 mRNA (PMID 28943392)
- [Diethylnitrosamine co-treated with Thioacetamide] results in increased expression of S100A4 mRNA (PMID 28943392)
- [Diethylnitrosamine co-treated with Thioacetamide] results in increased expression of S100A6 mRNA (PMID 28943392)
- [Diethylnitrosamine co-treated with beta-Naphthoflavone] results in increased expression of S100A8 mRNA (PMID 18164116)
- [Diethylnitrosamine co-treated with Thioacetamide] results in increased expression of S100A9 mRNA (PMID 28943392)
- [Diethylnitrosamine co-treated with beta-Naphthoflavone] results in decreased expression of S1PR1 mRNA (PMID 18164116)
- [Diethylnitrosamine co-treated with Clofibric Acid] affects the expression of S1PR1 mRNA (PMID 17602206)
- [indole-3-carbinol co-treated with Diethylnitrosamine] results in increased expression of SACS mRNA (PMID 22129741)
- [Diethylnitrosamine co-treated with Clofibric Acid] affects the expression of SAH mRNA (PMID 17602206)
- [Diethylnitrosamine co-treated with Thioacetamide] results in decreased expression of SAH mRNA (PMID 28943392)
- [Diethylnitrosamine co-treated with Clofibric Acid] affects the expression of SAR1B mRNA (PMID 17602206)
- [Diethylnitrosamine co-treated with beta-Naphthoflavone] results in decreased expression of SAXO4 mRNA (PMID 18164116)
- [Diethylnitrosamine co-treated with beta-Naphthoflavone] results in increased expression of SCAMP1 mRNA (PMID 18164116)
- [Diethylnitrosamine co-treated with caffeic acid phenethyl ester] results in decreased expression of SCAPER mRNA (PMID 20360939)
- [Diethylnitrosamine co-treated with Clofibric Acid] affects the expression of SCARB1 mRNA (PMID 17602206)
- caffeic acid phenethyl ester inhibits the reaction [Diethylnitrosamine results in decreased expression of SCD1 mRNA] (PMID 20360939)
- [Diethylnitrosamine co-treated with Thioacetamide] results in decreased expression of SCD1 mRNA (PMID 28943392)
- [indole-3-carbinol co-treated with Diethylnitrosamine co-treated with Acetylcysteine] results in decreased expression of SCD1 mRNA (PMID 22129741)
- [Diethylnitrosamine co-treated with Thioacetamide] results in increased expression of SCD2 mRNA (PMID 28943392)
- [Phenobarbital co-treated with Diethylnitrosamine] results in increased expression of SCGB2A2 protein (PMID 20935162)
- [Diethylnitrosamine co-treated with beta-Naphthoflavone] results in increased expression of SCHIP1 mRNA (PMID 18164116)
- [indole-3-carbinol co-treated with Diethylnitrosamine] results in increased expression of SCML4 mRNA (PMID 22129741)
- [Diethylnitrosamine co-treated with beta-Naphthoflavone] results in increased expression of SCN4B mRNA (PMID 18164116)
- [indole-3-carbinol co-treated with Diethylnitrosamine] results in increased expression of SCN4B mRNA (PMID 22129741)
- caffeic acid phenethyl ester inhibits the reaction [Diethylnitrosamine results in increased expression of SCNN1G mRNA] (PMID 20360939)
- [Diethylnitrosamine co-treated with Clofibric Acid] affects the expression of SCP2 mRNA (PMID 17602206)
- [2-Acetylaminofluorene co-treated with Diethylnitrosamine] results in increased expression of SCPEP1 mRNA (PMID 16158176)
- [Diethylnitrosamine co-treated with 2-Acetylaminofluorene] results in increased expression of SCPEP1 mRNA (PMID 14656948)
- [Diethylnitrosamine co-treated with beta-Naphthoflavone] results in decreased expression of SCRN1 mRNA (PMID 18164116)
- [Diethylnitrosamine co-treated with beta-Naphthoflavone] results in increased expression of SCTR mRNA (PMID 18164116)
- [Diethylnitrosamine co-treated with Clofibric Acid] affects the expression of SDC2 mRNA (PMID 17602206)
- [Diethylnitrosamine co-treated with Thioacetamide] results in decreased expression of SDC2 mRNA (PMID 28943392)
- [Diethylnitrosamine co-treated with caffeic acid phenethyl ester] results in increased expression of SDC4 mRNA (PMID 20360939)
- [Diethylnitrosamine co-treated with Thioacetamide] results in increased expression of SDCBP mRNA (PMID 28943392)
- [Diethylnitrosamine co-treated with Clofibric Acid] affects the expression of SDHD mRNA (PMID 17602206)
- [indole-3-carbinol co-treated with Diethylnitrosamine co-treated with Acetylcysteine] results in decreased expression of SDR16C6 mRNA (PMID 22129741)
- [Diethylnitrosamine co-treated with beta-Naphthoflavone] results in increased expression of SDS mRNA (PMID 18164116)
- [Diethylnitrosamine co-treated with caffeic acid phenethyl ester] results in decreased expression of SDS mRNA (PMID 20360939)
- [Diethylnitrosamine co-treated with Phenobarbital] results in increased expression of SEC24B mRNA (PMID 25374375)
- [Diethylnitrosamine co-treated with Phenobarbital] results in increased methylation of SEC24B promoter (PMID 25374375)
- [Diethylnitrosamine co-treated with Clofibric Acid] affects the expression of SEC61A1 mRNA (PMID 17602206)
- [Diethylnitrosamine co-treated with Clofibric Acid] affects the expression of SEC62 mRNA (PMID 17602206)
- [Diethylnitrosamine co-treated with Clofibric Acid] affects the expression of SEL1L mRNA (PMID 17602206)
- [indole-3-carbinol co-treated with Diethylnitrosamine co-treated with Acetylcysteine] results in decreased expression of SELENOI mRNA (PMID 22129741)
- [Diethylnitrosamine co-treated with Clofibric Acid] affects the expression of SEMA6D mRNA (PMID 17602206)
- [Diethylnitrosamine co-treated with beta-Naphthoflavone] results in increased expression of SEPTIN4 mRNA (PMID 18164116)
- [Phenobarbital co-treated with Diethylnitrosamine] results in increased expression of SEPTIN9 protein (PMID 20935162)
- [Diethylnitrosamine co-treated with Clofibric Acid] affects the expression of SERBP1 mRNA (PMID 17602206)
- [Diethylnitrosamine co-treated with caffeic acid phenethyl ester] results in decreased expression of SERPINA3K mRNA (PMID 20360939)
- [Diethylnitrosamine co-treated with Thioacetamide] results in decreased expression of SERPINA3M mRNA (PMID 28943392)
- [Diethylnitrosamine co-treated with beta-Naphthoflavone] results in decreased expression of SERPINA4 mRNA (PMID 18164116)
- [Diethylnitrosamine co-treated with Thioacetamide] results in decreased expression of SERPINA4 mRNA (PMID 28943392)
- [Diethylnitrosamine co-treated with Thioacetamide] results in decreased expression of SERPINA6 mRNA (PMID 28943392)
- [Diethylnitrosamine co-treated with Clofibric Acid] affects the expression of SERPINA7 mRNA (PMID 17602206)
- [Diethylnitrosamine co-treated with beta-Naphthoflavone] results in increased expression of SERPINB1A mRNA (PMID 18164116)
- [Diethylnitrosamine co-treated with Thioacetamide] results in increased expression of SERPINB1A mRNA (PMID 28943392)
- [Diethylnitrosamine co-treated with Thioacetamide] results in increased expression of SERPINB1B mRNA (PMID 28943392)
- [Diethylnitrosamine co-treated with caffeic acid phenethyl ester] results in decreased expression of SERPINB2 mRNA (PMID 20360939)
- [Diethylnitrosamine co-treated with caffeic acid phenethyl ester] results in decreased expression of SERPINB5 mRNA (PMID 20360939)
- [Diethylnitrosamine co-treated with Thioacetamide] results in decreased expression of SERPINC1 mRNA (PMID 28943392)
- [Diethylnitrosamine co-treated with Thioacetamide] results in decreased expression of SERPIND1 mRNA (PMID 28943392)
- [Diethylnitrosamine co-treated with beta-Naphthoflavone] results in increased expression of SERPINE1 mRNA (PMID 18164116, 20045035, 21295105)
- [Diethylnitrosamine co-treated with Thioacetamide] results in increased expression of SERPINE1 mRNA (PMID 23830814)
- [Fenofibrate co-treated with Diethylnitrosamine] results in increased expression of SERPINE1 mRNA (PMID 18253720)
- isoquercitrin inhibits the reaction [[Diethylnitrosamine co-treated with beta-Naphthoflavone] results in increased expression of SERPINE1 mRNA] (PMID 20045035)
- [Diethylnitrosamine co-treated with caffeic acid phenethyl ester] results in decreased expression of SERPINF1 mRNA (PMID 20360939)
- [Diethylnitrosamine co-treated with Thioacetamide] results in decreased expression of SEZ6 mRNA (PMID 28943392)
- [Diethylnitrosamine co-treated with beta-Naphthoflavone] results in increased expression of SFRP1 mRNA (PMID 18164116)
- [indole-3-carbinol co-treated with Diethylnitrosamine co-treated with Acetylcysteine] results in decreased expression of SFRP2 mRNA (PMID 22129741)
- [Diethylnitrosamine co-treated with Clofibric Acid] affects the expression of SFXN1 mRNA (PMID 17602206)
- [Diethylnitrosamine co-treated with beta-Naphthoflavone] results in increased expression of SFXN3 mRNA (PMID 18164116)
- [Diethylnitrosamine co-treated with beta-Naphthoflavone] results in decreased expression of SGK2 mRNA (PMID 18164116)
- [Diethylnitrosamine co-treated with Clofibric Acid] affects the expression of SGPP1 mRNA (PMID 17602206)
- [indole-3-carbinol co-treated with Diethylnitrosamine] results in increased expression of SH3BGRL2 mRNA (PMID 22129741)
- [indole-3-carbinol co-treated with Diethylnitrosamine co-treated with Acetylcysteine] results in decreased expression of SHISA2 mRNA (PMID 22129741)
- [Diethylnitrosamine co-treated with Clofibric Acid] affects the expression of SIDT2 mRNA (PMID 17602206)
- [Diethylnitrosamine co-treated with Clofibric Acid] affects the expression of SIGMAR1 mRNA (PMID 17602206)
- [indole-3-carbinol co-treated with Diethylnitrosamine] results in increased expression of SIK2 mRNA (PMID 22129741)
- [Diethylnitrosamine co-treated with caffeic acid phenethyl ester] results in decreased expression of SIRT2 mRNA (PMID 20360939)
- [Diethylnitrosamine co-treated with Clofibric Acid] affects the expression of SKIC8 mRNA (PMID 17602206)
- [indole-3-carbinol co-treated with Diethylnitrosamine co-treated with Acetylcysteine] results in decreased expression of SLA2 mRNA (PMID 22129741)
- [Diethylnitrosamine co-treated with Thioacetamide] results in decreased expression of SLC10A1 mRNA (PMID 28943392)
- [indole-3-carbinol co-treated with Diethylnitrosamine co-treated with Acetylcysteine] results in decreased expression of SLC12A3 mRNA (PMID 22129741)
- [Diethylnitrosamine co-treated with caffeic acid phenethyl ester] results in decreased expression of SLC12A8 mRNA (PMID 20360939)
- [Diethylnitrosamine co-treated with Thioacetamide] results in decreased expression of SLC13A3 mRNA (PMID 28943392)
- [Diethylnitrosamine co-treated with beta-Naphthoflavone] results in decreased expression of SLC13A5 mRNA (PMID 18164116)
- [Diethylnitrosamine co-treated with Thioacetamide] results in decreased expression of SLC13A5 mRNA (PMID 28943392)
- [Diethylnitrosamine co-treated with caffeic acid phenethyl ester] results in decreased expression of SLC14A2 mRNA (PMID 20360939)
- [indole-3-carbinol co-treated with Diethylnitrosamine co-treated with Acetylcysteine] results in decreased expression of SLC14A2 mRNA (PMID 22129741)
- [Diethylnitrosamine co-treated with beta-Naphthoflavone] results in decreased expression of SLC16A1 mRNA (PMID 18164116)
- [Diethylnitrosamine co-treated with Clofibric Acid] affects the expression of SLC16A10 mRNA (PMID 17602206)
- [Diethylnitrosamine co-treated with Thioacetamide] results in decreased expression of SLC16A11 mRNA (PMID 28943392)
- [Diethylnitrosamine co-treated with beta-Naphthoflavone] results in increased expression of SLC16A6 mRNA (PMID 18164116)
- [Diethylnitrosamine co-treated with Thioacetamide] results in increased expression of SLC16A6 mRNA (PMID 28943392)
- [Diethylnitrosamine co-treated with Clofibric Acid] affects the expression of SLC17A1 mRNA (PMID 17602206)
- [Diethylnitrosamine co-treated with Clofibric Acid] affects the expression of SLC17A3 mRNA (PMID 17602206)
- [Diethylnitrosamine co-treated with beta-Naphthoflavone] results in increased expression of SLC17A6 mRNA (PMID 18164116)
- caffeic acid phenethyl ester inhibits the reaction [Diethylnitrosamine results in decreased expression of SLC17A8 mRNA] (PMID 20360939)
- [Diethylnitrosamine co-treated with beta-Naphthoflavone] results in decreased expression of SLC19A2 mRNA (PMID 18164116)
- [Diethylnitrosamine co-treated with beta-Naphthoflavone] results in increased expression of SLC19A2 mRNA (PMID 18164116)
- [Diethylnitrosamine co-treated with caffeic acid phenethyl ester] results in decreased expression of SLC1A1 mRNA (PMID 20360939)
- [Diethylnitrosamine co-treated with caffeic acid phenethyl ester] results in decreased expression of SLC1A5 mRNA (PMID 20360939)
- [Diethylnitrosamine co-treated with beta-Naphthoflavone] results in increased expression of SLC20A1 mRNA (PMID 18164116)
- [Diethylnitrosamine co-treated with Clofibric Acid] affects the expression of SLC22A5 mRNA (PMID 17602206)
- [Diethylnitrosamine co-treated with Thioacetamide] results in decreased expression of SLC22A7 mRNA (PMID 28943392)
- [Diethylnitrosamine co-treated with Clofibric Acid] affects the expression of SLC22A9 mRNA (PMID 17602206)
- [indole-3-carbinol co-treated with Diethylnitrosamine co-treated with Acetylcysteine] results in decreased expression of SLC24A2 mRNA (PMID 22129741)
- [Diethylnitrosamine co-treated with beta-Naphthoflavone] results in increased expression of SLC25A29 mRNA (PMID 18164116)
- [indole-3-carbinol co-treated with Diethylnitrosamine] results in increased expression of SLC25A29 mRNA (PMID 22129741)
- [indole-3-carbinol co-treated with Diethylnitrosamine] results in increased expression of SLC25A30 mRNA (PMID 22129741)
- [indole-3-carbinol co-treated with Diethylnitrosamine] results in increased expression of SLC25A35 mRNA (PMID 22129741)
- [Diethylnitrosamine co-treated with Thioacetamide] results in decreased expression of SLC25A47 mRNA (PMID 28943392)
- [indole-3-carbinol co-treated with Diethylnitrosamine co-treated with Acetylcysteine] results in decreased expression of SLC25A47 mRNA (PMID 22129741)
- [Diethylnitrosamine co-treated with Clofibric Acid] affects the expression of SLC26A1 mRNA (PMID 17602206)
- [Diethylnitrosamine co-treated with Clofibric Acid] affects the expression of SLC27A2 mRNA (PMID 17602206)
- [Diethylnitrosamine co-treated with Thioacetamide] results in decreased expression of SLC27A5 mRNA (PMID 28943392)
- [Diethylnitrosamine co-treated with Clofibric Acid] affects the expression of SLC28A2 mRNA (PMID 17602206)
- [Diethylnitrosamine co-treated with beta-Naphthoflavone] results in increased expression of SLC2A1 protein (PMID 28903497)
- [Diethylnitrosamine co-treated with Methapyrilene] results in increased expression of SLC2A1 protein (PMID 28903497)
- [Diethylnitrosamine co-treated with Piperonyl Butoxide] results in increased expression of SLC2A1 protein (PMID 28903497)
- [Diethylnitrosamine co-treated with Thioacetamide] results in increased expression of SLC2A1 protein (PMID 28903497)
- [Diethylnitrosamine co-treated with Clofibric Acid] affects the expression of SLC31A1 mRNA (PMID 17602206)
- [Diethylnitrosamine co-treated with beta-Naphthoflavone] results in decreased expression of SLC34A2 mRNA (PMID 18164116)
- [Diethylnitrosamine co-treated with beta-Naphthoflavone] results in increased expression of SLC35B2 mRNA (PMID 18164116)
- [indole-3-carbinol co-treated with Diethylnitrosamine] results in increased expression of SLC35E3 mRNA (PMID 22129741)
- [Diethylnitrosamine co-treated with Thioacetamide] results in decreased expression of SLC37A4 mRNA (PMID 28943392)
- [Diethylnitrosamine co-treated with beta-Naphthoflavone] results in increased expression of SLC38A2 mRNA (PMID 18164116)
- [Diethylnitrosamine co-treated with caffeic acid phenethyl ester] results in decreased expression of SLC38A2 mRNA (PMID 20360939)
- [Diethylnitrosamine co-treated with Clofibric Acid] affects the expression of SLC38A3 mRNA (PMID 17602206)
- [Diethylnitrosamine co-treated with beta-Naphthoflavone] results in decreased expression of SLC38A4 mRNA (PMID 18164116)
- [Diethylnitrosamine co-treated with Clofibric Acid] affects the expression of SLC39A7 mRNA (PMID 17602206)
- [Diethylnitrosamine co-treated with Clofibric Acid] affects the expression of SLC3A2 mRNA (PMID 17602206)
- [Diethylnitrosamine co-treated with beta-Naphthoflavone] results in increased expression of SLC44A4 mRNA (PMID 18164116)
- [indole-3-carbinol co-treated with Diethylnitrosamine] results in increased expression of SLC44A4 mRNA (PMID 22129741)
- [Diethylnitrosamine co-treated with caffeic acid phenethyl ester] results in decreased expression of SLC45A1 mRNA (PMID 20360939)
- [Diethylnitrosamine co-treated with Thioacetamide] results in decreased expression of SLC46A1 mRNA (PMID 28943392)
- caffeic acid phenethyl ester inhibits the reaction [Diethylnitrosamine results in decreased expression of SLC4A2 mRNA] (PMID 20360939)
- [Diethylnitrosamine co-treated with beta-Naphthoflavone] results in increased expression of SLC66A3 mRNA (PMID 18164116)
- [Diethylnitrosamine co-treated with Thioacetamide] results in decreased expression of SLC6A13 mRNA (PMID 28943392)
- [Diethylnitrosamine co-treated with beta-Naphthoflavone] results in decreased expression of SLC6A6 mRNA (PMID 18164116)
- [indole-3-carbinol co-treated with Diethylnitrosamine co-treated with Acetylcysteine] results in decreased expression of SLC6A6 mRNA (PMID 22129741)
- [Diethylnitrosamine co-treated with caffeic acid phenethyl ester] results in decreased expression of SLC6A9 mRNA (PMID 20360939)
- [Diethylnitrosamine co-treated with beta-Naphthoflavone] results in increased expression of SLC7A1 mRNA (PMID 18164116)
- [indole-3-carbinol co-treated with Diethylnitrosamine co-treated with Acetylcysteine] results in decreased expression of SLC7A14 mRNA (PMID 22129741)
- [Diethylnitrosamine co-treated with Clofibric Acid] affects the expression of SLC7A2 mRNA (PMID 17602206)
- [Diethylnitrosamine co-treated with Clofibric Acid] affects the expression of SLC7A7 mRNA (PMID 17602206)
- [indole-3-carbinol co-treated with Diethylnitrosamine] results in increased expression of SLC9A5 mRNA (PMID 22129741)
- [Diethylnitrosamine co-treated with Clofibric Acid] affects the expression of SLCO1A1 mRNA (PMID 17602206)
- [2-Acetylaminofluorene co-treated with Diethylnitrosamine] results in decreased expression of SLCO1A4 mRNA (PMID 16158176)
- [Diethylnitrosamine co-treated with beta-Naphthoflavone] results in decreased expression of SLCO1A4 mRNA (PMID 18164116)
- [Diethylnitrosamine co-treated with Thioacetamide] results in decreased expression of SLCO1A4 mRNA (PMID 28943392)
- [indole-3-carbinol co-treated with Diethylnitrosamine] results in increased expression of SLCO1A5 mRNA (PMID 22129741)
- [2-Acetylaminofluorene co-treated with Diethylnitrosamine] results in decreased expression of SLCO1B2 mRNA (PMID 16158176)
- [Diethylnitrosamine co-treated with 2-Acetylaminofluorene] results in decreased expression of SLCO1B2 mRNA (PMID 14656948)
- [Diethylnitrosamine co-treated with Clofibric Acid] affects the expression of SLCO1B2 mRNA (PMID 17602206)
- [Diethylnitrosamine co-treated with Thioacetamide] results in decreased expression of SLCO1B2 mRNA (PMID 28943392)
- [indole-3-carbinol co-treated with Diethylnitrosamine co-treated with Acetylcysteine] results in decreased expression of SLFN8 mRNA (PMID 22129741)
- [Diethylnitrosamine co-treated with Piperonyl Butoxide] results in decreased expression of SLK protein (PMID 27914986)
- [Diethylnitrosamine co-treated with Thioacetamide] results in decreased expression of SLK protein (PMID 27914986)
- [Diethylnitrosamine co-treated with Thioacetamide] results in increased expression of SLPI mRNA (PMID 28943392)
- [Diethylnitrosamine co-treated with Clofibric Acid] affects the expression of SMAD1 mRNA (PMID 17602206)
- [2-Acetylaminofluorene co-treated with Diethylnitrosamine] results in increased phosphorylation of SMAD2 protein (PMID 15368444)
- [2-Acetylaminofluorene co-treated with Diethylnitrosamine] results in increased phosphorylation of SMAD3 protein (PMID 15368444)
- pyrazolanthrone inhibits the reaction [Diethylnitrosamine affects the phosphorylation of SMAD3 protein] (PMID 19418558)
- [Diethylnitrosamine co-treated with Clofibric Acid] affects the expression of SMN1 mRNA (PMID 17602206)
- [Diethylnitrosamine co-treated with Thioacetamide] results in increased expression of SMOC2 mRNA (PMID 28943392)
- [Diethylnitrosamine co-treated with Clofibric Acid] affects the expression of SMURF2 mRNA (PMID 17602206)
- [Diethylnitrosamine co-treated with caffeic acid phenethyl ester] results in increased expression of SND1 mRNA (PMID 20360939)
- [Diethylnitrosamine co-treated with Clofibric Acid] affects the expression of SND1 mRNA (PMID 17602206)
- [Diethylnitrosamine co-treated with beta-Naphthoflavone] results in increased expression of SNRPA mRNA (PMID 18164116)
- [indole-3-carbinol co-treated with Diethylnitrosamine] results in increased expression of SNTB1 mRNA (PMID 22129741)
- [indole-3-carbinol co-treated with Diethylnitrosamine co-treated with Acetylcysteine] results in decreased expression of SNTG1 mRNA (PMID 22129741)
- [indole-3-carbinol co-treated with Diethylnitrosamine] results in increased expression of SNX10 mRNA (PMID 22129741)
- [Diethylnitrosamine co-treated with caffeic acid phenethyl ester] results in decreased expression of SOAT1 mRNA (PMID 20360939)
- [3,4,5,4'-tetramethoxystilbene co-treated with Diethylnitrosamine co-treated with Phenobarbital] affects the expression of SOCS2 mRNA (PMID 27048571)
- [Diethylnitrosamine co-treated with Methylcholanthrene] results in decreased expression of SOCS3 protein (PMID 20970405)
- [Diethylnitrosamine co-treated with Methylcholanthrene] results in increased methylation of SOCS3 promoter (PMID 20970405)
- [Diethylnitrosamine co-treated with 2-Acetylaminofluorene] results in decreased activity of SOD1 protein (PMID 17761372)
- [Diethylnitrosamine co-treated with kojic acid co-treated with Diethylnitrosamine] results in decreased expression of SOD1 mRNA (PMID 18544905)
- [Diethylnitrosamine co-treated with Phenobarbital] results in decreased expression of SOD1 protein (PMID 20935162)
- 3,4,5,4'-tetramethoxystilbene affects the reaction [[Diethylnitrosamine co-treated with Phenobarbital] results in increased expression of SOD2 mRNA] (PMID 27048571)
- [Diethylnitrosamine co-treated with 2-Acetylaminofluorene] results in increased expression of and results in increased activity of SOD2 protein (PMID 17761372)
- [Diethylnitrosamine co-treated with Clofibric Acid] affects the expression of SOD2 mRNA (PMID 17602206)
- [Diethylnitrosamine co-treated with kojic acid co-treated with Diethylnitrosamine] results in decreased expression of SOD2 mRNA (PMID 18544905)
- [Diethylnitrosamine co-treated with Phenobarbital] results in increased expression of SOD2 mRNA (PMID 27048571)
- O-(Chloroacetylcarbamoyl)fumagillol inhibits the reaction [[Diethylnitrosamine co-treated with 2-Acetylaminofluorene] results in increased expression of and results in increased activity of SOD2 protein] (PMID 17761372)
- [Diethylnitrosamine co-treated with Clofibric Acid] affects the expression of SORL1 mRNA (PMID 17602206)
- [indole-3-carbinol co-treated with Diethylnitrosamine] results in increased expression of SORL1 mRNA (PMID 22129741)
- [Diethylnitrosamine co-treated with beta-Naphthoflavone] results in increased expression of SORT1 mRNA (PMID 18164116)
- [Diethylnitrosamine co-treated with caffeic acid phenethyl ester] results in decreased expression of SOX10 mRNA (PMID 20360939)
- [Diethylnitrosamine co-treated with Thioacetamide] results in increased expression of SOX4 mRNA (PMID 28943392)
- [Diethylnitrosamine co-treated with caffeic acid phenethyl ester] results in decreased expression of SPA17 mRNA (PMID 20360939)
- [Diethylnitrosamine co-treated with beta-Naphthoflavone] results in increased expression of SPAG5 mRNA (PMID 18164116)
- [Diethylnitrosamine co-treated with Thioacetamide] results in increased expression of SPARC mRNA (PMID 28943392)
- [Diethylnitrosamine co-treated with Clofibric Acid] affects the expression of SPART mRNA (PMID 17602206)
- [indole-3-carbinol co-treated with Diethylnitrosamine] results in increased expression of SPC25 mRNA (PMID 22129741)
- [2-Acetylaminofluorene co-treated with Diethylnitrosamine] results in increased expression of SPG7 mRNA (PMID 16158176)
- [Diethylnitrosamine co-treated with 2-Acetylaminofluorene] results in increased expression of SPG7 mRNA (PMID 14656948)
- [Diethylnitrosamine co-treated with caffeic acid phenethyl ester] results in decreased expression of SPHK1 mRNA (PMID 20360939)
- [Diethylnitrosamine co-treated with Thioacetamide] results in decreased expression of SPIN2A mRNA (PMID 28943392)
- [Diethylnitrosamine co-treated with Thioacetamide] results in decreased expression of SPIN2B mRNA (PMID 28943392)
- [Diethylnitrosamine co-treated with beta-Naphthoflavone] results in decreased expression of SPINK1 mRNA (PMID 18164116)
- [indole-3-carbinol co-treated with Diethylnitrosamine co-treated with Acetylcysteine] results in decreased expression of SPOCK2 mRNA (PMID 22129741)
- [Diethylnitrosamine co-treated with beta-Naphthoflavone] results in increased expression of SPON1 mRNA (PMID 18164116)
- [Diethylnitrosamine co-treated with Clofibric Acid] affects the expression of SPRYD4 mRNA (PMID 17602206)
- [Diethylnitrosamine co-treated with beta-Naphthoflavone] results in increased expression of SQLE mRNA (PMID 18164116)
- [Diethylnitrosamine co-treated with Dietary Fats] results in increased expression of SQSTM1 protein (PMID 36657701)
- [Diethylnitrosamine co-treated with Phenobarbital] results in increased expression of SQSTM1 protein (PMID 36657701)
- [Diethylnitrosamine co-treated with beta-Naphthoflavone] results in increased expression of SRC mRNA (PMID 18164116)
- [Diethylnitrosamine co-treated with beta-Naphthoflavone] results in decreased expression of SRD5A1 mRNA (PMID 18164116)
- [Diethylnitrosamine co-treated with Clofibric Acid] affects the expression of SRD5A1 mRNA (PMID 17602206)
- [Diethylnitrosamine co-treated with Thioacetamide] results in decreased expression of SRD5A1 mRNA (PMID 28943392)
- [Diethylnitrosamine co-treated with Clofibric Acid] affects the expression of SRM mRNA (PMID 17602206)
- [indole-3-carbinol co-treated with Diethylnitrosamine co-treated with Acetylcysteine] results in decreased expression of SRMS mRNA (PMID 22129741)
- [Diethylnitrosamine co-treated with Phenobarbital] results in increased expression of SSR3 mRNA (PMID 25374375)
- [Diethylnitrosamine co-treated with Phenobarbital] results in increased methylation of SSR3 promoter (PMID 25374375)
- [Diethylnitrosamine co-treated with lanreotide] results in increased expression of SSTR2 mRNA (PMID 19874807)
- [Diethylnitrosamine co-treated with lanreotide] results in increased expression of SSTR3 mRNA (PMID 19874807)
- [Diethylnitrosamine co-treated with lanreotide] results in increased expression of SSTR5 mRNA (PMID 19874807)
- [Diethylnitrosamine co-treated with Clofibric Acid] affects the expression of SSX2IP mRNA (PMID 17602206)
- [Diethylnitrosamine co-treated with kojic acid co-treated with Diethylnitrosamine] results in decreased expression of ST13 mRNA (PMID 18544905)
- [Diethylnitrosamine co-treated with beta-Naphthoflavone] results in increased expression of ST3GAL2 mRNA (PMID 18164116)
- [Diethylnitrosamine co-treated with Clofibric Acid] affects the expression of ST6GAL1 mRNA (PMID 17602206)
- [Diethylnitrosamine co-treated with beta-Naphthoflavone] results in increased expression of ST6GALNAC2 mRNA (PMID 18164116)
- [Diethylnitrosamine co-treated with beta-Naphthoflavone] results in decreased expression of ST8SIA1 mRNA (PMID 18164116)
- [Diethylnitrosamine co-treated with Thioacetamide] results in decreased expression of STAC3 mRNA (PMID 28943392)
- [Diethylnitrosamine co-treated with beta-Naphthoflavone] results in decreased expression of STARD6 mRNA (PMID 18164116)
- 3,4,5,4'-tetramethoxystilbene affects the reaction [[Diethylnitrosamine co-treated with Phenobarbital] results in increased expression of STAT1 mRNA] (PMID 27048571)
